lig4 (ZFIN:ZDB-GENE-070820-10)
Organism: Danio rerio
Type: Gene Ontology causal activity model

Annotated activities:
- lig4 acts causally upstream of or within double-strand break repair via nonhomologous end joining [mutant phenotype: PMID 23021549]